Organism: Homo sapiens
Source: CollecTRI2
Regulator class: candidate transcription cofactor
Content: signed links from curated resources and from text mining of abstracts (ExTRI2); counts in brackets are statements of an increase or a decrease

Activated targets (4):
- CCNO (cyclin O): ExTRI2; PMID 24747639, 25048963, 30936178, 34569065
- FOXJ1 (forkhead box J1): ExTRI2 (3 up, 0 down); PMID 22231168, 30936178, 25048963, 32362381
- NDUFA2 (NADH:ubiquinone oxidoreductase subunit A2): ExTRI2; PMID 35902387
- TP73 (tumor protein p73): ExTRI2; PMID 32362381

Targets with no sign in the literature, given a positive sign by the database's default rules (1):
- MYB (MYB proto-oncogene, transcription factor): ExTRI2; PMID 24048590

Regulator: MCIDAS (multiciliate differentiation and DNA synthesis associated cell cycle protein)
